iKS1317 (BioModels BIOMD0000001087): Cysteine and methionine metabolism
Organism: an unnamed organism
30 reactions and 33 genes.
The model assigns no subsystems; reactions are grouped by the KEGG pathway of their KEGG reaction, so a group may be only a fragment of its pathway.

reaction | equation | compartment | EC | gene rule | PMID
homoserine O-succinyltransferase | L-Homoserine + Succinyl-CoA => CoA + O-Succinyl-L-homoserine | cytoplasm | 2.3.1.46 | - | -
O-succinylhomoserine lyase (L-cysteine) | L-Cysteine + O-Succinyl-L-homoserine => L-Cystathionine + H+ + Succinate | cytoplasm | 2.5.1.48 | SCBAC36F5.05c [SCO1294] or SCO4958 | -
cystathionine g-lyase | L-Cystathionine + H2O => 2-Oxobutanoate + L-Cysteine + Ammonium | cytoplasm | 4.4.1.1 | SCO3920 | -
Cysteine Desulfhydrase | L-Cysteine + H2O => Hydrogen sulfide + Ammonium + Pyruvate | cytoplasm | 4.4.1.8, 4.4.1.1 | malY [SCO0435] or 3SC5B7.09c [SCO0731] or SCO3920 | -
cysteine synthase | O-Acetyl-L-serine + Hydrogen sulfide => Acetate + L-Cysteine + H+ | cytoplasm | 2.5.1.47 | 2SCG2.05 [SCO0992] or SCG20A.08c [SCO1028] or SCE19A.10c [SCO2910] | -
O-acetylhomoserine (thiol)-lyase | O-Acetyl-L-homoserine + Hydrogen sulfide <=> Acetate + H+ + L-Homocysteine | cytoplasm | 2.5.1.49 | SCBAC36F5.05c [SCO1294] or SCO4958 | -
cystathionine gamma-synthase | O-Acetyl-L-homoserine + L-Cysteine <=> Acetate + L-Cystathionine + H+ | cytoplasm | 2.5.1.48 | SCBAC36F5.05c [SCO1294] or SCO4958 | -
cystathionine b-lyase | L-Cystathionine + H2O => L-Homocysteine + Ammonium + Pyruvate | cytoplasm | 4.4.1.8 | malY [SCO0435] or 3SC5B7.09c [SCO0731] | -
cystathionine beta-synthase | L-Homocysteine + L-Serine => L-Cystathionine + H2O | cytoplasm | 4.2.1.22 | SCE25.18c [SCO3077] | -
adenosylhomocysteinase | S-Adenosyl-L-homocysteine + H2O <=> Adenosine + L-Homocysteine | cytoplasm | 3.3.1.1 | SCO3023 | -
homocysteine S-methyltransferase | S-Adenosyl-L-methionine + L-Homocysteine => S-Adenosyl-L-homocysteine + H+ + L-Methionine | cytoplasm | 2.1.1.10 | mmuM [SCO6137] | -
S-adenosyl-L-methionine:DNA (cytosine-5-)-methyltransferase | S-Adenosyl-L-methionine + DNA cytosine <=> S-Adenosyl-L-homocysteine + DNA 5-methylcytosine + H+ | cytoplasm | 2.1.1.37 | SC3D9.12c [SCO6844] | -
methionine adenosyltransferase | ATP + H2O + L-Methionine => S-Adenosyl-L-methionine + Phosphate + Diphosphate | cytoplasm | 2.5.1.6 | SCO1476 | -
adenosylmethionine decarboxylase | S-Adenosyl-L-methionine + H+ => S-Adenosylmethioninamine + CO2 | cytoplasm | 4.1.1.50 | - | -
spermidine synthase | S-Adenosylmethioninamine + Putrescine => 5-Methylthioadenosine + H+ + Spermidine | cytoplasm | 2.5.1.16 | SCH10.33c [SCO3655] or SCC24.26c [SCO2455] | -
methylthioadenosine nucleosidase | 5-Methylthioadenosine + H2O => 5-Methylthio-D-ribose + Adenine | cytoplasm | 3.2.2.9 | SC6A11.07c [SCO5431] | -
5'-methylthioadenosine phosphorylase | 5-Methylthioadenosine + Phosphate => 5-Methylthio-5-deoxy-D-ribose 1-phosphate + Adenine | cytoplasm | 2.4.2.28 | SCE22.05 [SCO3188] or SCO3463 | -
5-methylthioribose-1-phosphate isomerase | 5-Methylthio-5-deoxy-D-ribose 1-phosphate <=> 5-Methylthio-5-deoxy-D-ribulose 1-phosphate | cytoplasm | 5.3.1.23 | SCE33.16c [SCO3014] | -
spermine synthase | S-Adenosylmethioninamine + Spermidine => 5-Methylthioadenosine + H+ + Spermine | cytoplasm | 2.5.1.16 | SCH10.33c [SCO3655] or SCC24.26c [SCO2455] | -
methionine synthase | 5-Methyltetrahydrofolate + L-Homocysteine => H+ + L-Methionine + 5,6,7,8-Tetrahydrofolate | cytoplasm | 2.1.1.13 | SCI46.02c [SCO1657] | -
5-methyltetrahydropteroyltriglutamate-homocysteine S-methyltransferase | L-Homocysteine + 5-Methyltetrahydropteroyltri-L-glutamate => Tetrahydropteroyltri-L-glutamate + L-Methionine | cytoplasm | 2.1.1.14 | SCO0985 | -
3-Mercaptopyruvate:cyanide sulfurtransferase | H+ + Mercaptopyruvate + Sulfite <=> Pyruvate + Thiosulfate | cytoplasm | 2.8.1.2 | SCO4164 or SCO5854 | -
O-succinylhomoserine lyase (H2S) | Hydrogen sulfide + O-Succinyl-L-homoserine => H+ + L-Homocysteine + Succinate | cytoplasm | 2.5.1.48 | SCBAC36F5.05c [SCO1294] or SCO4958 | -
O-succinylhomoserine lyase (elimination) | H2O + O-Succinyl-L-homoserine => 2-Oxobutanoate + H+ + Ammonium + Succinate | cytoplasm | 2.5.1.48 | SCBAC36F5.05c [SCO1294] or SCO4958 | -
L-methionine-S-oxide reductase | L-Methionine Sulfoxide + Reduced thioredoxin => H2O + L-Methionine + Oxidized thioredoxin | cytoplasm | 1.8.4.5 | 2SCK31.16 [SCO4956] and (SCO0885 or SCO3889 or SCO5419 or SCO5438) | -
aspartate kinase | L-Aspartate + ATP <=> 4-Phospho-L-aspartate + ADP | cytoplasm | 2.7.2.4 | SCO3615 | -
aspartate-semialdehyde dehydrogenase | L-Aspartate 4-semialdehyde + NADP+ + Phosphate <=> 4-Phospho-L-aspartate + H+ + NADPH | cytoplasm | 1.2.1.11 | SCO2640 or SCO3614 | -
homoserine dehydrogenase (NADPH) | L-Homoserine + NADP+ <=> L-Aspartate 4-semialdehyde + H+ + NADPH | cytoplasm | 1.1.1.3 | SCF51.19c [SCO0420] or SCO5354 | -
L-Homoserine:NAD+ oxidoreductase | L-Homoserine + NAD+ <=> L-Aspartate 4-semialdehyde + H+ + NADH | cytoplasm | 1.1.1.3 | SCF51.19c [SCO0420] or SCO5354 | -
Serine O-acetyltransferase | Acetyl-CoA + L-Serine <=> O-Acetyl-L-serine + CoA | cytoplasm | 2.3.1.30 | - | -

Genes: SC6A11.07c, malY, 3SC5B7.09c, SCO3920, 2SCG2.05, SCG20A.08c, SCE19A.10c, SCE25.18c, SCO3023, SCBAC36F5.05c, SCO4958, mmuM, SCO1476, SCI46.02c, 2SCK31.16, SCO0885, SCO3889, SCO5419, SCO5438, SCO0985, SCE22.05, SCO3463, SCE33.16c, SCH10.33c, SCC24.26c, SCO2640, SCO3614, SCO3615, SCF51.19c, SCO5354, SC3D9.12c, SCO4164, SCO5854